MNXR146599: Tryptophan transaminase

Reaction: 2-oxoglutarate (MNXM1368744) + L-tryptophan (MNXM741553) = indole-3-pyruvate (MNXM315) + L-glutamate (MNXM741173)
Mass and charge balanced.
Compounds:
- 2-oxoglutarate (MNXM1368744; chebi:16810), C5H4O5, charge -2, SMILES O=C([O-])CCC(=O)C(=O)[O-]
- L-tryptophan (MNXM741553; chebi:57912), C11H12N2O2, charge 0, SMILES [NH3+][C@@H](CC1=CNC2=C1C=CC=C2)C(=O)[O-]
- indole-3-pyruvate (MNXM315; chebi:17640), C11H8NO3, charge -1, SMILES O=C([O-])C(=O)CC1=CNC2=C1C=CC=C2
- L-glutamate (MNXM741173; chebi:29985), C5H8NO4, charge -1, SMILES [NH3+][C@@H](CCC(=O)[O-])C(=O)[O-]
EC numbers: 2.6.1.1 (aspartate transaminase); 2.6.1.27 (tryptophan transaminase); 2.6.1.42 (branched-chain-amino-acid transaminase); 2.6.1.5 (tyrosine transaminase); 2.6.1.57 (aromatic-amino-acid transaminase); 2.6.1.9 (histidinol-phosphate transaminase)

The same reaction in each source database:
- BiGG TRPTA (Tryptophan transaminase): L-Glutamate + Indolepyruvate C11H8NO3 = 2-Oxoglutarate + L-Tryptophan
- KEGG R00684 (L-tryptophan:2-oxoglutarate aminotransferase): L-Tryptophan + 2-Oxoglutarate <=> Indolepyruvate + L-Glutamate
- MetaCyc TRYPTOPHAN-AMINOTRANSFERASE-RXN: L-tryptophan + 2-oxoglutarate <=> (indol-3-yl)pyruvate + L-glutamate
- Rhea 14093: L-tryptophan + 2-oxoglutarate = indole-3-pyruvate + L-glutamate
- SABIO-RK 1064: L-Tryptophan + 2-Oxoglutarate = L-Glutamate + Indolepyruvate
- ModelSEED rxn00483 (L-Tryptophan:2-oxoglutarate aminotransferase; 5-hydroxytryptophan-ketoglutaric transaminase; L-phenylalanine-2-oxoglutarate aminotransferase; L-tryptophan aminotransferase; L-tryptophan transaminase; L-tryptophan:2-oxoglutarate aminotransferase; R00684; aminotransferase; hydroxytryptophan aminotransferase; tryptophan aminotransferase; tryptophan transaminase): 2-Oxoglutarate + L-Tryptophan = L-Glutamate + Indolepyruvate
- ModelSEED rxn38818 (TRYPTOPHAN-AMINOTRANSFERASE-RXN.e; 5-hydroxytryptophan-ketoglutaric transaminase; L-Tryptophan:2-oxoglutarate aminotransferase; L-phenylalanine-2-oxoglutarate aminotransferase; L-tryptophan aminotransferase; L-tryptophan transaminase; L-tryptophan:2-oxoglutarate aminotransferase; aminotransferase; hydroxytryptophan aminotransferase; tryptophan aminotransferase; tryptophan transaminase): 2-Oxoglutarate + L-Tryptophan = L-Glutamate + Indolepyruvate
- VMH TRPTA: 2-Oxoglutarate + L-tryptophan => L-glutamate + Indolepyruvate
